# Shank1
Organism: Mus musculus
Protein name: SH3 and multiple ankyrin repeat domains protein 1

Receptors in cell-cell communication lists:
Sstr2 (Somatostatin receptor type 2): listed by Baccin 2020, Cain 2020, LIANA mouse consensus, OmniPath ligrecextra, Skelly 2018; membrane ligand; curators' verdict: not expressed; PMID 11087996, 10551867
Abca1 (Phospholipid-transporting ATPase ABCA1): listed by Baccin 2020, Cain 2020, OmniPath ligrecextra, Skelly 2018; membrane ligand; curators' verdict: not expressed; PMID 16192279
Adgrb2 (Adhesion G protein-coupled receptor B2): listed by Cain 2020, OmniPath ligrecextra; PMID 10964907
Adgrl1 (Adhesion G protein-coupled receptor L1): listed by Cain 2020, OmniPath ligrecextra; stimulation; PMID 10958799, 10964907
A0A0G2JGM8: listed by OmniPath ligrecextra; PMID 10964907
Adgrl2 (Adhesion G protein-coupled receptor L2): listed by Cain 2020